SLC18A2 (Homo sapiens): relations recorded in Comparative Toxicogenomics Database
Pathway Commons computed the links between genes from records about chemicals. Many just mean that two genes share a chemical or a treatment in the cited papers.

SLC18A2 catalyses a step that follows the step catalysed by CAT [PMID 11435997, 15475732]; HTR1D [PMID 15475732, 17203304]; ITGB3 [PMID 15475732, 16724005, 17203304]; MAOA [PMID 15475732, 18405062]; PARP1 [PMID 15475732, 21990073]; SLC6A4 [PMID 2892215, 7681602, 7823026, 15475732, 17203304, 17506858 and 2 more]; TPH1 [PMID 10727395, 12379098, 12827358, 15383652, 15475732, 17203304 and 1 more].
SLC18A2 catalyses a step that precedes the step catalysed by COMT [PMID 11160877, 18533268, 29908239]; MAOA [PMID 18533268, 26721607, 29908239]; MAOB [PMID 18533268, 26721607, 29908239, 30036687]; SCT [PMID 16168596, 18533268, 29908239]; SULT1A1 [PMID 10623578, 18533268, 29908239]; SULT1A3 [PMID 10623578, 11181495, 14570759, 18533268, 19646966, 29908239].
SLC18A2 changes the state of CASP3 [PMID 15198987, 17603292, 18533268, 29908239]; DRD1 [PMID 12887611, 15985612, 18533268, 29908239]; DRD2 [PMID 18533268, 19439595, 29908239]; DRD3 [PMID 18533268, 29908239, 30102254, 31323226]; DRD4 [PMID 18533268, 29908239, 30102254, 31323226]; GCLC [PMID 18533268, 23377617, 29908239]; HTR3A [PMID 17360702, 18533268, 29908239]; HTR3B [PMID 17360702, 18533268, 29908239]; INS [PMID 18533268, 18645345, 29908239]; MAPT [PMID 16180106, 18533268, 29908239]; PARP1 [PMID 15198987, 17603292, 18533268, 19410601, 22987761, 23377617 and 1 more]; PTK2 [PMID 17136323, 18194434, 18533268, 19410601, 22987761, 23377617 and 1 more]; SOD1 [PMID 18533268, 23612299, 29908239].
SLC18A2 has its expression controlled by NOG [PMID 27188386]; VDR.
SLC18A2 has its state changed by ABL1 [PMID 7912402, 16849647]; BCR [PMID 7912402, 16849647]; CALY [PMID 7912402, 30753204]; CAT [PMID 7912402, 11435997]; CYP2D6 [PMID 7912402, 26763401]; DISC1 [PMID 7912402, 26754951]; GDNF [PMID 7912402, 12213621]; HMOX1 [PMID 7912402, 18799798]; HRH2 [PMID 7912402]; HTR1D [PMID 7912402, 17203304]; ITGB3 [PMID 7912402, 16724005, 17203304]; MAOA [PMID 7912402, 18405062]; NPPB [PMID 7912402, 16333235, 20339970]; PARP1 [PMID 7912402, 21990073]; SLC22A3 [PMID 7912402, 9830022, 20858707]; SLC29A4 [PMID 7912402, 20858707]; SLC6A3 [PMID 7912402, 11719704, 16005927, 17250655, 18614672, 19032594 and 6 more]; SLC6A4 [PMID 7912402, 17203304]; SNCA [PMID 7912402, 17131421, 19032594, 22319455, 27026137]; TH [PMID 7912402, 10661506, 19815691, 21310168]; TNF [PMID 7912402, 14999072]; TPH1 [PMID 7912402, 17203304, 18405062]; TRAP1 [PMID 7912402, 22319455]; VDR [PMID 7912402, 27450565].
SLC18A2 is affected by (+)-catechin [PMID 24763279]; (R)-noradrenaline [PMID 15475732]; (S)-amphetamine; 3,4-methylenedioxymethamphetamine [PMID 29908239]; Aflatoxin B2 alpha [PMID 30157460]; CGP 52608 [PMID 28238834]; Heptachlor epoxide [PMID 10499361]; Mazindol; Tetrabenazine [PMID 10332097, 15475732, 17244889, 19616025, 30870235, 33378168]; aflatoxin B1 [PMID 30157460]; anthra[1,9-cd]pyrazol-6(2H)-one [PMID 25496994]; antimycin A [PMID 33512557]; benzo[a]pyrene [PMID 27901495, 30157460]; bisphenol A [PMID 31601247]; calcitriol [PMID 27450565]; carbamazepine [PMID 25979313]; cocaine [PMID 12505801]; dexamethasone [PMID 12782123]; dopamine [PMID 15475732]; dorsomorphin [PMID 27188386]; entinostat [PMID 26272509, 27188386]; fulvestrant [PMID 31601247]; haloperidol; histamine; hydroquinone O-beta-D-glucopyranoside [PMID 17103032].
SLC18A2 is affected by leflunomide [PMID 28988120]; mercury dibromide [PMID 26272509, 27188386]; methamphetamine [PMID 10958525, 16518646, 16622715, 17683483, 17686046, 19326567 and 2 more]; methylphenidate [PMID 33378168]; nomifensine; paracetamol [PMID 26690555, 33387578]; paraquat [PMID 33378168]; phenylmercury acetate [PMID 26272509, 27188386]; reserpine [PMID 10332097, 15475732, 16567367, 17244889, 17664021, 29908239 and 1 more]; rotenone [PMID 25496994]; serotonin; trichostatin A [PMID 24935251]; valproic acid [PMID 24383497, 24935251, 25979313, 26272509, 27188386, 29154799]; vanoxerine.
SLC18A2 is in a complex with RORA.